Pathway figure: Cytochrome c acts as a DAMP to activate neuroinflammation
Paper: Mitochondrial-derived damage-associated molecular patterns amplify neuroinflammation in neurodegenerative diseases. Miao-miao Lin, et al. Acta Pharmacol Sin. 2022 Oct;43(10):2439-2447. PMC9525705, F5

Caption: Under stress conditions, the mitochondrial membrane of neurons or glia (the left cell) ruptures and cytochrome c is released outside the mitochondria. Cytochrome c in the cytoplasm activates the apoptosis signaling pathway. Extracellular cytochrome c activates the MAPK-JNK signaling cascade through TLR4 on the membrane surface of glia (the right cell), leading to neuroinflammation.
